Thiol:disulfide interchange protein dsbA (dsbA, PA5489)

Organism: Pseudomonas aeruginosa PAO1
Location: Periplasm
General function: Involved in protein disulfide oxidoreductase activity
Specific function: Required for disulfide bond formation in some periplasmic proteins such as phoA or ompA. Acts by transferring its disulfide bond to other proteins and is reduced in the process. DsbA is reoxidized by dsbB. It is required for pilus biogenesis

Reactions:
Ubiquinone-8 + periplasmic protein disulfide isomerase I (reduced) => Ubiquinol-8 + periplasmic protein disulfide isomerase I (oxidized)
Menaquinone 8 + periplasmic protein disulfide isomerase I (reduced) => Menaquinol 8 + periplasmic protein disulfide isomerase I (oxidized)

Metabolites:
Menaquinol 8; Ubiquinol-8; Ubiquinone-8

Gene Ontology:
Component: cell part; outer membrane-bounded periplasmic space; periplasmic space
Function: catalytic activity; disulfide oxidoreductase activity; oxidoreductase activity; oxidoreductase activity, acting on a sulfur group of donors; protein disulfide oxidoreductase activity
Process: cell redox homeostasis; cellular homeostasis; cellular process